Organism: Homo sapiens
Source: CORUM
Cell line: MCF-7 cells
Purification: coimmunoprecipitation; gst pull down; chromatin immunoprecipitation assay
Reference: PMID 11581164

Subunits (2):
- CITED1 (Cbp/p300 interacting transactivator with ED-rich tail 1): Cbp/p300-interacting transactivator 1
- ESR1 (estrogen receptor 1): Estrogen receptor

Complex: CITED1-ESR1 complex
Formation of the CITED1-ESR1 complex is strictly dependent on the presence of estrogen.
Functions: nucleus; response to estradiol; cellular response to hormone stimulus; positive regulation of DNA-templated transcription
Drugs: Using luciferase reporter gene experiments in MCF-7 cells, it was shown that estradiol (E2) increases the activity of the CITED1-ESR1 complex (PMID: 11581164). Tamoxifen and raloxifene were found to inhibit the transactivation activity of ESR1.
